# Chondroitin 6-sulfate
KEGG glycan G00367
Also called: delta-Di-6S; (GalNAc)1 (L4-en-thrHexA)1 (S)1

Properties:
Mass: 475.4
Composition: (GalNAc)1 (L4-en-thrHexA)1 (S)1

Comment:
Same as: C04865

Cross-references:
CCSD
:
12101
29163
29925
30543
30570
30589
30602
31373
32056
32394
40432
40929
41754
41830
41849
41931
41952
44722
45280
45319
45684
47612
49035
49577
50289
GlyTouCan:
G69933DF
JCGGDB:
JCGG-STR008029
